Simplified schematic of the biosynthesis of cholesterol from scratch
DHCR24 in cholesterol metabolism and diseases of the nervous system. Hong Zhu, et al. Lipids Health Dis. 2026;25(NA). PMC13192087, F3

A simplified schematic of the biosynthesis of cholesterol from scratch. This synthesis includes the Bloch pathway and the Kandutsch-Russell pathway, ultimately resulting in the production of cholesterol. The black dashed arrows and ellipses indicate omitted intermediate parts that are not shown. Figure created with BioRender

Automatic matches of the figure's words to Homo sapiens gene names (unchecked): SQLE, LSS, LBR, DHCR24, DHCR7
